Organism: Calonarius odorifer DH149
Core enzymes: NR-PKS

Genes, in cluster order
- CoPKS4 (UMW72408.1; 1666 aa, +): polyketide synthase CoPKS4

References: PMID 35218274, doi:10.1002/anie.202116142

The cluster makes atrochrysone (FunBGCs FBGC00550).